Relations of Homo sapiens LRRC4C in PhosphoSitePlus, through Pathway Commons

LRRC4C has its phosphorylation controlled by CDKL5 [PMID 22922712].